MNXR182167: pyruvic (cytochrome b1) dehydrogenase

Reaction: ubiquinol-9 (MNXM1094084) + CO2 (MNXM13) + acetate (MNXM26) = ubiquinone-9 (MNXM1363635) + pyruvate (MNXM23) + H2O (WATER)
Mass and charge balanced.
Compounds:
- ubiquinol-9 (MNXM1094084; chebi:84424), C54H84O4, charge 0, SMILES COC1=C(O)C(C)=C(C/C=C(\C)CC/C=C(\C)CC/C=C(\C)CC/C=C(\C)CC/C=C(\C)CC/C=C(\C)CC/C=C(\C)CC/C=C(\C)CCC=C(C)C)C(O)=C1OC
- CO2 (MNXM13; chebi:16526), CO2, charge 0, SMILES O=C=O
- acetate (MNXM26; chebi:30089), C2H3O2, charge -1, SMILES CC(=O)[O-]
- ubiquinone-9 (MNXM1363635; chebi:18160), C54H82O4, charge 0, SMILES COC1=C(OC)C(=O)C(C/C=C(\C)CC/C=C(\C)CC/C=C(\C)CC/C=C(\C)CC/C=C(\C)CC/C=C(\C)CC/C=C(\C)CC/C=C(\C)CCC=C(C)C)=C(C)C1=O
- pyruvate (MNXM23; chebi:15361), C3H3O3, charge -1, SMILES CC(=O)C(=O)[O-]
- H2O (WATER; mnx:WATER), H2O, charge 0, SMILES [H]O[H]
EC numbers: 1.2.5.1 (pyruvate dehydrogenase (quinone))

The same reaction in each source database:
- ModelSEED rxn37076 (pyruvic (cytochrome b1) dehydrogenase; RXN-11496.c.metaexp.CPD-9957_UBIQUINONE-9; pyruvate dehydrogenase; pyruvate dehydrogenase (cytochrome) (incorrect); pyruvate dehydrogenase (quinone); pyruvate oxidase (ambiguous); pyruvate:ubiquinone oxidoreductase; pyruvate:ubiquinone-8-oxidoreductase; pyruvic dehydrogenase): H2O + Pyruvate + Ubiquinone-9 = CO2 + Acetate + ubiquinol(9)
- ModelSEED rxn37079 (pyruvic (cytochrome b1) dehydrogenase; RXN-11496.p.metaexp.CPD-9957_UBIQUINONE-9; pyruvate dehydrogenase; pyruvate dehydrogenase (cytochrome) (incorrect); pyruvate dehydrogenase (quinone); pyruvate oxidase (ambiguous); pyruvate:ubiquinone oxidoreductase; pyruvate:ubiquinone-8-oxidoreductase; pyruvic dehydrogenase): H2O + Pyruvate + Ubiquinone-9 = CO2 + Acetate + ubiquinol(9)
